# Neomycin undecylenate (USAN)
KEGG drug D05142

[Efficacy]
* Antibacterial, Antifungal, Protein biosynthesis inhibitor

[Targets]
* 30S ribosomal subunit

[Pathways of the targets]
* Ribosome (ko03010)

[Interactions]
* Drug interaction

[Class]
* Antibacterial
* DG01447  Aminoglycoside antibiotic

[Classification]
* Anatomical Therapeutic Chemical (ATC) classification > A ALIMENTARY TRACT AND METABOLISM > A01 STOMATOLOGICAL PREPARATIONS > A01A STOMATOLOGICAL PREPARATIONS > A01AB Antiinfectives and antiseptics for local oral treatment > A01AB08 Neomycin
* Anatomical Therapeutic Chemical (ATC) classification > A ALIMENTARY TRACT AND METABOLISM > A07 ANTIDIARRHEALS, INTESTINAL ANTIINFLAMMATORY/ANTIINFECTIVE AGENTS > A07A INTESTINAL ANTIINFECTIVES > A07AA Antibiotics > A07AA01 Neomycin
* Anatomical Therapeutic Chemical (ATC) classification > B BLOOD AND BLOOD FORMING ORGANS > B05 BLOOD SUBSTITUTES AND PERFUSION SOLUTIONS > B05C IRRIGATING SOLUTIONS > B05CA Antiinfectives > B05CA09 Neomycin
* Anatomical Therapeutic Chemical (ATC) classification > D DERMATOLOGICALS > D06 ANTIBIOTICS AND CHEMOTHERAPEUTICS FOR DERMATOLOGICAL USE > D06A ANTIBIOTICS FOR TOPICAL USE > D06AX Other antibiotics for topical use > D06AX04 Neomycin
* Anatomical Therapeutic Chemical (ATC) classification > J ANTIINFECTIVES FOR SYSTEMIC USE > J01 ANTIBACTERIALS FOR SYSTEMIC USE > J01G AMINOGLYCOSIDE ANTIBACTERIALS > J01GB Other aminoglycosides > J01GB05 Neomycin
* Anatomical Therapeutic Chemical (ATC) classification > R RESPIRATORY SYSTEM > R02 THROAT PREPARATIONS > R02A THROAT PREPARATIONS > R02AB Antibiotics > R02AB01 Neomycin
* Anatomical Therapeutic Chemical (ATC) classification > S SENSORY ORGANS > S01 OPHTHALMOLOGICALS > S01A ANTIINFECTIVES > S01AA Antibiotics > S01AA03 Neomycin
* Anatomical Therapeutic Chemical (ATC) classification > S SENSORY ORGANS > S02 OTOLOGICALS > S02A ANTIINFECTIVES > S02AA Antiinfectives > S02AA07 Neomycin
* Anatomical Therapeutic Chemical (ATC) classification > S SENSORY ORGANS > S03 OPHTHALMOLOGICAL AND OTOLOGICAL PREPARATIONS > S03A ANTIINFECTIVES > S03AA Antiinfectives > S03AA01 Neomycin
* Drug groups > Antibacterial > DG01447  Aminoglycoside antibiotic > DG00003  Neomycin
* Antimicrobials > Antibacterials > Protein biosynthesis inhibitor > Aminoglycoside

[Comment]
* ATC code: A01AB08 A07AA01 B05CA09 D06AX04 J01GB05 R02AB01 S01AA03 S02AA07 S03AA01
* Chemical structure group: DG00003
* Product (DG00003): D01618<JP/US>

[Cross-references]
* CAS: 1406-04-8
* PubChem: 47206866
